Fibin (MGI:MGI:1914856)
Organism: Mus musculus
Type: Gene Ontology causal activity model

Annotated activities:
- Fibin has no recorded biological process [no data found: GO_REF:0000015]
Other statements:
- Fibin (located in endoplasmic reticulum) [direct assay: PMID 21615908]